Organism: Yersinia pestis bv. Antiqua (strain Angola)

Sub-pathway: spermidine from putrescine
Step 1 of 1: Polyamine aminopropyltransferase, gene speE (YpAngola_A1023), UniProt A9R1H4, EC 2.5.1.16
  S-adenosyl 3-(methylsulfanyl)propylamine + putrescine = S-methyl-5'-thioadenosine + spermidine + H(+) [RHEA:12721]
  Location: Cytoplasm
  Evidence for the pathway: by sequence model

Pathway: spermidine biosynthesis (amine and polyamine biosynthesis) in Yersinia pestis bv. Antiqua (strain Angola).
